Relations between molecules in a Homo sapiens pathway from PathBank.
Pathway Commons derived these pairs by rule from the database's reactions. Any PMIDs belong to those reactions, and may not test the pair.

- histamine affects HRH1 [PMID 2419744, 11238657, 12147327, 16354729, 18360087, 23333628].
- 1-phosphatidyl-1D-myo-inositol 4,5-bisphosphate is consumed under control of PLCB1 [PMID 11672421, 11752597, 15219998, 15343367, 17376402].
- 1-phosphatidyl-1D-myo-inositol 4,5-bisphosphate is used to produce 1D-myo-inositol 1,4,5-trisphosphate [PMID 7486687, 10579907, 11399424, 11672421, 11752597, 13678960 and 5 more]; 1,2-diacyl-sn-glycerol.
- PLCB1 controls production of 1D-myo-inositol 1,4,5-trisphosphate [PMID 1319997, 1328213, 1708307, 2558572, 3144974, 7683662 and 35 more]; 1,2-diacyl-sn-glycerol [PMID 1333955, 1374290, 1376928, 1599430, 1644792, 1705565 and 20 more].
- ITPR1 controls transport of the chemical calcium(2+) [PMID 1693919, 11413485, 12471263, 15545263, 16920709, 17429043 and 5 more].
- Found in complexes with one another: GNAQ, GNB1, GNG2, HRH1 [PMID 7972043, 9238069, 10518015, 15004227, 15782186, 16099817 and 3 more].
- GNAQ interacts with PLCB1 [PMID 11753430, 12193606, 16754659].
- NFKB1 interacts with PRKCB.

Genes (8): GNAQ, GNB1, GNG2, HRH1, ITPR1, NFKB1, PLCB1, PRKCB
Small molecules (5): 1,2-diacyl-sn-glycerol; 1-phosphatidyl-1D-myo-inositol 4,5-bisphosphate; 1D-myo-inositol 1,4,5-trisphosphate; calcium(2+); histamine

Pathway: Mizolastine H1-Antihistamine Action